PDR5 (SGD:S000005679)
GO-CAM causal activity model. Organism: Saccharomyces cerevisiae S288C.

Annotated activities:
- PDR5 has ABC-type xenobiotic transporter activity [PMID 15707993]
- PDR5 acts in xenobiotic detoxification by transmembrane export across the plasma membrane [PMID 9450972]
- PDR5 acts in intracellular monoatomic cation homeostasis [PMID 8985171]
- PDR5 acts in response to xenobiotic stimulus [PMID 17881724]
Other statements:
- PDR5 (located in cell periphery) [PMID 26928762]
- PDR5 (located in mitochondrion) [PMID 16823961]
- PDR5 (located in plasma membrane) [PMID 8810273]